Protocadherin-16 (gene DCHS1, UniProt Q96JQ0, HMDBP07871, locus 11p15.4); also called Cadherin-19, Cadherin-25, Fibroblast cadherin-1, Protein dachsous homolog 1

Organism: Homo sapiens
Location: Cell membrane; Single-pass type I membrane protein
General function: Involved in calcium ion binding
Specific function: Calcium-dependent cell-adhesion protein (Potential)
Domains: Cadherin (PF00028)

Associated metabolites:
Calcium

Gene Ontology:
Component: cell part; membrane; plasma membrane
Function: ion binding; cation binding; metal ion binding; binding; calcium ion binding
Process: cellular process; cell adhesion; cell-cell adhesion; homophilic cell adhesion

References:
PMID 16959974, PMID 11597768, PMID 9199196